ERV
Organism: Homo sapiens
Source: UniProt keyword, keyword

Members (31):
1. 113, ERV3-1, ERVFC1, ERVFC1-1, ERVFRD-1, ERVH48-1, ERVK-10, ERVK-11, ERVK-16, ERVK-18, ERVK-19, ERVK-21, ERVK-24, ERVK-25, ERVK-5, ERVK-6, ERVK-7, ERVK-8, ERVK-9, ERVK11-1, ERVK13-1, ERVMER34-1, ERVPABLB-1, ERVS71-1, ERVV-1, ERVV-2, ERVW-1, HERV-K104, HERVK, Q9N2J8, Q9N2K0